Clove Oil
Canis lupus familiaris, Comparative Toxicogenomics Database, MeSH D045783

Effects on cell and tissue processes:
- Clove Oil results in increased cell death, in Liver, Hepatocytes (PMID 25660481)
- Clove Oil affects cell growth, in Bone Marrow, Mesoderm, Enterocytes, Cells, Cultured (PMID 25976427)
- Clove Oil affects cell growth, in Bone Marrow, Mesoderm, Stem Cells, Cells, Cultured (PMID 25976427)
- Clove Oil analog results in decreased cell population proliferation, in Kidney Tubules, Proximal, Cells, Cultured (PMID 25458622)
